Schematic depicting the role of Nupr1–Chop/P53–PUMA/Beclin1 signaling pathway in METH-induced endothelial cell apoptosis
Nupr1/Chop signal axis is involved in mitochondrion-related endothelial cell apoptosis induced by methamphetamine. D Cai, et al. Cell Death Dis. 2016 Mar;7(3):e2161. PMC4823965, F9

A schematic depicting the role of Nupr1–Chop/P53–PUMA/Beclin1 signaling pathway in METH-induced endothelial cell apoptosis. Briefly, Nupr1 expression is increased following METH treatment. Increased Nupr1 upregulates the expression of Chop. As a transcription factor, Chop upregulates the expression of P53, and P53 raises up PUMA expression, which mediates the mitochondrial apoptosis pathway by changing the ratio of Bax/Bcl-2. Meanwhile, Chop also increases the expression of Beclin1, which forms th eBcl-2/Beclin1 complex, thereby decreasing the dissociative Bcl-2. As a result, the ratio of dissociative Bcl-2 to Bax is also significantly decreased. The increased ratio of Bax/Bcl-2 results in translocation of cyto c, an apoptogenic factor, from the mitochondria to cytoplasm and activation of caspase-dependent apoptotic pathways

Possible Homo sapiens genes, matched automatically to the figure's text: TIPARP, PARP4, PARP15, PARP14, PARP16, CASP4, CASP5, PARP2, CASP7, BBC3, PARP6, CASP6, CASP2, BAX, TP53, TNKS2, PARP9, PARP10, PARP3, PARP1, CASP14, CASP1, CASP8, CASP12, DDIT3, CASP10, CASP3, NUPR1, PARP8, PARP11, TNKS, PARP12, CASP9
